Caption: LLM-supported consent pathway for paediatric patients based on age and capacity. This model draws on the ethical and legal framework that applies in England and Wales;17 however, it is likely that this model can be adapted to other jurisdictions that recognise categories of mature minors and older adolescents. (In the case of a young person aged >16 years who lacks capacity, it is highly likely that parents are going to be involved (as part of a best interests decision-making process), and it would still be appropriate to offer information via LLM even if parental permission is not formally sought in such cases). LLM, large language model
Paper: AI-assisted consent in paediatric medicine: ethical implications of using large language models to support decision-making. Jemima Winifred Allen, et al. J Med Ethics. 2025 Aug 06;NA(NA). PMC7618262, F1
Pathway figure: LLM-supported consent pathway for paediatric patients based on age and capacity
